Automatic matches of the figure's words to Homo sapiens gene names (unchecked): CDK4, CCND1, CDK2, PAK1, CXCR4

Caption: A schematic illustration of the molecular mechanism of erinacine S-mediated inhibition of proliferation, aggressiveness and cell cycle of chemoresistant human colorectal cancer HCT-116/5FUR cells. Erinacine S treatment regulated histone H3K9K14ac of the TRAIL, TNFR1, and DR5 promoters through multiple PAK/FAK/p300 pathways, resulting in the elevation of their protein level. Subsequently, the activation of TNFR1 and TRAIL by erinacine S was critical for an apoptotic pathway to either activate or downregulate caspase-3 and 9, or to inhibit the Bcl-2 protein. On the other hand, the repression of CXCR4/PI3K/AKT/ERK and NFκB/HIF1α/P-gp signaling pathways by the erinacine S treatment may lead to the repression of chemoresistant of HCT-116/5FUR cells
Paper: A Novel Erinacine S Derivative from Hericium erinaceus Overcomes Chemoresistance in Colorectal Cancer Cells by Enhancing TRAIL/TNFR1/DR5 Expression through Histone Acetylation. Shui-Yi Tung, et al. Int J Med Sci. 2025;22(16). PMC12595331, F11
Pathway figure: Schematic illustration of the molecular mechanism of erinacine S-mediated inhibition of proliferation, aggressiveness and cell cycle of chemoresistant human colorectal cancer HCT-116/5FUR cells
